Organism: Homo sapiens
EC: 3.5.4.38
Specific function: Probable DNA cytidine deaminase involved in foreign DNA clearance. May provide cellular innate resistance to a specific panel of genetic invaders including endogenous retroelements and a subset of viruses. Binds to apoB and AU-rich RNAs.

## Associated metabolites
Cytidine; Water; Uridine; Ammonia

## Gene Ontology
Biological process: metabolic process; negative regulation of transposition
Molecular function: hydrolase activity, acting on carbon-nitrogen (but not peptide) bonds, in cyclic amidines; RNA binding; zinc ion binding; metal ion binding

Protein: Probable DNA dC->dU-editing enzyme APOBEC-3B (gene APOBEC3B, UniProt Q9UH17, HMDBP11592, locus 22q13.1-q13.2); also called Phorbolin-1-related protein, Phorbolin-2/3